Organism: Streptococcus pneumoniae (strain CGSP14)

Sub-pathway: D-glyceraldehyde 3-phosphate and acetaldehyde from 2-deoxy-alpha-D-ribose 1-phosphate
Step 2 of 2: Deoxyribose-phosphate aldolase, gene deoC (SPCG_0785), UniProt B2INW0, EC 4.1.2.4
  2-deoxy-D-ribose 5-phosphate = D-glyceraldehyde 3-phosphate + acetaldehyde [RHEA:12821]
  Location: Cytoplasm
  Function: Catalyzes a reversible aldol reaction between acetaldehyde and D-glyceraldehyde 3-phosphate to generate 2-deoxy-D-ribose 5-phosphate.
  Evidence for the pathway: by sequence model

Pathway: 2-deoxy-D-ribose 1-phosphate degradation (carbohydrate degradation) in Streptococcus pneumoniae (strain CGSP14).
